Canonical Pathway of ‘CREB Signaling in Neurons’ (IPA, p-value 3.02E-05)
MUG-Mel2, a novel highly pigmented and well characterized NRAS mutated human melanoma cell line. Beate Rinner, et al. Sci Rep. 2017;7:2098. PMC5437015, F7

Canonical Pathway of ‘CREB Signaling in Neurons’ (IPA, p-value 3.02E-05). Color red: the darker, the more damaging mutations were found by exon sequencing. Color pink: overlap of genes within dataset of 282 damaging mutations. Color pink double bordered: shows more than one gene within a complex. Genes from the dataset involved in the pathway are: PRKDC, NRAS, TYK2, CREBBP, PIK3C2G, ATR, JAK2, PRKD3, ATM.
